DTTP biosynthesis in Saccharophagus degradans (strain 2-40 / ATCC 43961 / DSM 17024)

Class: Pyrimidine metabolism

Member: Thymidylate synthase, gene thyA (Sde_0350), UniProt Q21NW5, EC 2.1.1.45
  dUMP + (6R)-5,10-methylene-5,6,7,8-tetrahydrofolate = 7,8-dihydrofolate + dTMP [RHEA:12104]
  Location: Cytoplasm
  Evidence for the pathway: by sequence model
